Type: protein
Organism: Homo sapiens

Targets:
1. [this protein] up-regulates the quantity of ADP(3-) (small molecule) by chemical modification. PMID 33961946
2. [this protein] up-regulates the quantity of AMP (small molecule) by chemical modification. PMID 33961946
3. [this protein] down-regulates the quantity of ATP (small molecule) by chemical modification. PMID 33961946
4. [this protein] down-regulates the quantity of adenosine (small molecule) by chemical modification. PMID 33961946

Regulator: ADK
Identifier: P55263
Protein name: Adenosine kinase